Organism: Homo sapiens
Source: CollecTRI2
Regulator class: other regulator or complex
Content: signed links from curated resources and from text mining of abstracts (ExTRI2); counts in brackets are statements of an increase or a decrease

Repressed targets (1):
- IGSF6 (immunoglobulin superfamily member 6): SIGNOR (0 up, 3 down); PMID 9809579

Regulator: CD40LG (CD40 ligand)
